MNXR114092: 2'-deoxyribonucleoside 5'-monophosphate phosphohydrolase

Reaction: a 2'-deoxyribonucleoside 5'-phosphate (MNXM6057) + H2O (WATER) = a 2'-deoxyribonucleoside (MNXM734511) + phosphate (MNXM9)
Not balanced or not checked.
Compounds:
- a 2'-deoxyribonucleoside 5'-phosphate (MNXM6057; chebi:65317), C5H8O6P*, charge -2, SMILES [*][C@H]1C[C@H](O)[C@@H](COP(=O)([O-])[O-])O1
- H2O (WATER; mnx:WATER), H2O, charge 0, SMILES [H]O[H]
- a 2'-deoxyribonucleoside (MNXM734511; chebi:18274), C5H9O3*, charge 0, SMILES [*][C@H]1C[C@H](O)[C@@H](CO)O1
- phosphate (MNXM9; chebi:43474), HO4P, charge -2, SMILES [H]OP(=O)([O-])[O-]
EC numbers: 3.1.3.89 (5'-deoxynucleotidase)

The same reaction in each source database:
- KEGG R10776 (2'-deoxyribonucleoside 5'-monophosphate phosphohydrolase): Deoxynucleoside 5'-phosphate + H2O <=> Deoxynucleoside + Orthophosphate
- MetaCyc RXN0-3741: a 2'-deoxyribonucleoside 5'-monophosphate + H2O => a 2'-deoxyribonucleoside + phosphate
- Rhea 36167: a 2'-deoxyribonucleoside 5'-phosphate + H2O = a 2'-deoxyribonucleoside + phosphate
